Possible Homo sapiens genes, matched automatically to the figure's text: GAS6-AS1, NBR2, TUG1, PVT1, DLEU2, FEZF1-AS1, PKM, XIST, PCGEM1, FILNC1, LDHA, TSC1, TSC2, RHEB, HOTAIR, MIR4435-2HG
Possible Mus musculus genes, matched automatically to the figure's text: da, Tug1, Pvt1, Dleu2, Hk, Pkm, Xist, Ldha, Myc, Tsc1, Tsc2, Rheb, Hotair

Caption: LncRNAs regulate the glucose metabolism. Upstream metabolic pathways interact downstream glycolysis sites. Many lncRNAs regulate glycolysis via glycolysis sites, adenosine 5′-monophosphate (AMP)-activated protein kinase (AMPK)/mammalian target of rapamycin (mTOR), and AKT/mTOR pathway.
Paper: The Triangle Relationship Between Long Noncoding RNA, RIG-I-like Receptor Signaling Pathway, and Glycolysis. Zhihua Ren, et al. Front Microbiol. 2021;12:807737. PMC8670088, F1
Pathway figure: Triangle Relationship Between Long Noncoding RNA, RIG-I-like Receptor Signaling Pathway, and Glycolysis
